EC 1.1.1.19: glucuronate reductase

Other names: D-glucuronate dehydrogenase; D-glucuronate reductase; glucuronate dehydrogenase; L-glucuronate reductase; NADP-L-gulonate dehydrogenase; TPN-L-gulonate dehydrogenase
Class: Oxidoreductases (EC 1.-.-.-) > Acting on the CH-OH group of donors (EC 1.1.-.-) > With NAD(+) or NADP(+) as acceptor (EC 1.1.1.-)
Reaction catalysed:
- L-gulonate + NADP(+) = aldehydo-D-glucuronate + NADPH + H(+)
Rhea reactions: L-gulonate + NADP(+) = aldehydo-D-glucuronate + NADPH + H(+) (RHEA:14909)
Comments:
- Also reduces D-galacturonate.
- May be identical with EC 1.1.1.2.

Swiss-Prot proteins (7 in 7 organisms):
- Bos taurus (Bovine): AKR1A1 (Q3ZCJ2)
- Cricetulus griseus (Chinese hamster) (Cricetulus barabensis griseus): AKR1A1 (O70473)
- Homo sapiens (Human): AKR1A1 (P14550)
- Mus musculus (Mouse): Akr1a1 (Q9JII6)
- Pongo abelii (Sumatran orangutan) (Pongo pygmaeus abelii): AKR1A1 (Q5R5D5)
- Rattus norvegicus (Rat): Akr1a1 (P51635)
- Sus scrofa (Pig): AKR1A1 (P50578)
